Left side:
- 8-methylmenaquinone-6: CHEBI:134356; formula C42H58O2, charge 0; SMILES CC(C)=CCC/C(C)=C/CC/C(C)=C/CC/C(C)=C/CC/C(C)=C/CC/C(C)=C/CC1=C(C)C(=O)c2c(C)cccc2C1=O
- succinate [succinate(2−)]: CHEBI:30031; formula C4H4O4, charge -2; SMILES O=C([O-])CCC(=O)[O-]
Right side:
- 8-methylmenaquinol-6: CHEBI:134357; formula C42H60O2, charge 0; SMILES CC(C)=CCC/C(C)=C/CC/C(C)=C/CC/C(C)=C/CC/C(C)=C/CC/C(C)=C/Cc1c(C)c(O)c2c(C)cccc2c1O
- fumarate [fumarate(2−)]: CHEBI:29806; formula C4H2O4, charge -2; SMILES O=C([O-])/C=C/C(=O)[O-]
Reaction SMILES (left to right): CC(C)=CCC/C(C)=C/CC/C(C)=C/CC/C(C)=C/CC/C(C)=C/CC/C(C)=C/C/C1=C(\C)C(=O)C2=C(C=CC=C2C)C1=O.O=C([O-])CCC(=O)[O-]>>CC(C)=CCC/C(C)=C/CC/C(C)=C/CC/C(C)=C/CC/C(C)=C/CC/C(C)=C/CC1=C(\O)C2=C(C(C)=CC=C2)/C(O)=C\1C.O=C([O-])/C=C/C(=O)[O-]
Status: approved, chemically balanced.

Enzymes curated in Swiss-Prot (3 proteins, 1 organisms):
- Wolinella succinogenes (strain ATCC 29543 / DSM 1740 / CCUG 13145 / JCM 31913 / LMG 7466 / NCTC 11488 / FDC 602W) (Vibrio succinogenes): sdhE, 8-methylmenaquinol:fumarate reductase membrane anchor subunit (Q7M825; experimental; PMID:19170876); sdhB, 8-methylmenaquinol:fumarate reductase iron-sulfur subunit (Q7M826; experimental; PMID:19170876); sdhA, 8-methylmenaquinol:fumarate reductase flavoprotein subunit (Q7M827; experimental; PMID:19170876)

Literature: PMID:19170876

These participants make up RHEA:51848: 8-methylmenaquinone-6 + succinate = 8-methylmenaquinol-6 + fumarate
Gene Ontology function: GO:0000104 succinate dehydrogenase activity
Specific form of: succinate + A = fumarate + AH2 (RHEA:16357)
